Organism: Homo sapiens

Regulation collected from pathway and interaction resources:
- Small molecules without a cited paper, each acts on [this gene product]: 42890, 6253, 657237 [CancerDrugsDB]
- Binding partners, no direction known: FLACC1 [HINT, HPRD, HuRI, IntAct, SPIKE; PMID 25910212, 16189514, 19060904, 25416956, 32296183]; SULT1A1 [HINT, IntAct; PMID 25910212, 33961781, 25416956, 31515488]; SULT1B1 [HINT, HuRI, IntAct; PMID 25910212, 25416956, 32296183]; SULT1E1 [HPRD, SPIKE; PMID 16189514]

Intercellular roles and location: intracellular

Target: SULT2B1
Identifier: O00204
Protein name: Sulfotransferase 2B1